Focal glomerulosclerosis
Organism: Homo sapiens
Source: DisGeNet, disease

Members (28):
ACTA2, ACTN4, AGT, ANLN, APOL1, CCN2, CD2AP, COL4A1, CRB2, EDN1, FN1, GNAQ, HAVCR1, INF2, MPV17, MYH10, MYH9, MYO1E, NOS2, NPHS1, NPHS2, PAX2, PCNA, SERPINE1, SPP1, TGFB1, TRPC6, ZMPSTE24